Relations of Homo sapiens OR5I1 in Comparative Toxicogenomics Database, through Pathway Commons

OR5I1 is affected by benzo[a]pyrene [PMID 27901495].